quercetin 3'-sulfate
Sus scrofa, Comparative Toxicogenomics Database, MeSH C531389

Effects on cell and tissue processes:
- quercetin 3'-sulfate inhibits the reaction [lipopolysaccharide, Escherichia coli O111 B4 results in increased positive regulation of nitric oxide biosynthetic process], in Coronary Vessels (PMID 21375526)
- quercetin 3'-sulfate inhibits the reaction [[lipopolysaccharide, Escherichia coli O111 B4 results in increased positive regulation of nitric oxide biosynthetic process] which results in increased abundance of Nitrites], in Coronary Vessels (PMID 21375526)
- quercetin 3'-sulfate inhibits the reaction [lipopolysaccharide, Escherichia coli O111 B4 inhibits the reaction [15-Hydroxy-11 alpha,9 alpha-(epoxymethano)prosta-5,13-dienoic Acid results in increased positive regulation of vasoconstriction]], in Coronary Vessels (PMID 21375526)
- quercetin 3'-sulfate inhibits the reaction [lipopolysaccharide, Escherichia coli O111 B4 inhibits the reaction [Potassium Chloride results in increased positive regulation of vasoconstriction]], in Coronary Vessels (PMID 21375526)
- quercetin 3'-sulfate inhibits the reaction [lipopolysaccharide, Escherichia coli O111 B4 inhibits the reaction [TAC1 protein modified form inhibits the reaction [15-Hydroxy-11 alpha,9 alpha-(epoxymethano)prosta-5,13-dienoic Acid results in increased positive regulation of vasoconstriction]]], in Coronary Vessels (PMID 21375526)
- quercetin 3'-sulfate inhibits the reaction [15-Hydroxy-11 alpha,9 alpha-(epoxymethano)prosta-5,13-dienoic Acid results in increased vasoconstriction], in Coronary Vessels (PMID 20050852)
- quercetin 3'-sulfate inhibits the reaction [EDN1 protein results in increased vasoconstriction], in Coronary Vessels (PMID 20050852)
